Organism: Homo sapiens

Steps (the source gives no order):

1. VLDLR binds VLDL
Inputs: VLDL [extracellular region] + VLDLR [plasma membrane]
Outputs: VLDL:VLDLR [plasma membrane]
Very low-density lipoproteins (VLDLs) are produced in the liver to transport endogenous triglycerides, phospholipids, cholesterol, and cholesteryl esters in the hydrophilic environment of the bloodstream. They comprise triglycerides (50-60%), cholesterol (10-12%), cholesterol esters (4-6%), phospholipids (18-20%), and apolipoprotein B (8-12%). Of the protein content, two other apolipoproteins are constituents; apolipoprotein C-I (APOC around 20%) (Westerterp et al. 2007) and apolipoprotein C4 (APOC4, minor amount) (Kotite et al. 2003). After release from the liver, circulating VLDL particles can bind very low-density lipoprotein receptors (VLDLR) (Sakai et al. 1994) on extra-hepatic target cells and undergo endocytosis (Go & Mani 2012). VLDL uptake by VLDLR represents a minor contribution towards VLDL metabolism. The majority of VLDL is catalysed by lipoprotein lipase (LPL) which hydrolyses TAGs from VLDL, converting it to intermediate-density lipoprotein (IDL). IDL can be further hydrolysed by hepatic lipase to cholesterol-rich low-density lipoprotein (LDL).
VLDLR consists of five functional domains that resemble the LDL receptor. It is highly expressed in tissues that actively metabolise fatty acids as a source of energy. Binding of VLDLs to VLDLR appears to be inhibited by apolipoprotein C-I (APOC1), therby slowing the clearance of triglyceride-rich lipoproteins from the circulation (Westerterp et al. 2007). The APOE/C1/C4/C2 gene cluster is closely associated with plasma lipid levels, atherosclerotic plaque formation, and thereby implicated in the development of coronary artery disease and Alzheimer’s disease (Xu et al. 2015).
Where:
  VLDL = complex of VLDL (-APOC1,C4), APOC4, APOC1
  VLDL (-APOC1,C4) = complex of APOB(28-4563), 150 CHEST, 460 PL, 900 TAGs, 680 CHOL
  CHEST = cholesteryl ester
  PL = phospholipid
  TAGs = triglyceride
  CHOL = cholesterol
  VLDL:VLDLR = complex of VLDL, VLDLR
Evidence (PubMed): 8294473, 12700345, 17339654, 22461740, 26129832
Follows, from another pathway: VLDL binds APOC1 and APOC4

2. APOBR dimer binds VLDLs
Inputs: VLDL [extracellular region] + APOBR dimer [plasma membrane]
Outputs: APOBR dimer:VLDL [plasma membrane]
Apolipoprotein B receptor (APOBR dimer) is a dimeric lipid binding receptor on the surface of macrophages. It can bind to and internalise dietary triglyceride-rich lipoproteins (TRLs) and hypertriglyceridemic very low density lipoproteins (HTG-VLDLs), both represented here by VLDL (Gianturco et al. 1998, Brown et al. 2000). APOBR dimer binds to APO-B48 in TRLs or the APO-B48 equivalent domain of APO-B100 in HTG-VLDLs (Bradley et al. 1999). Macrophages can play multifunctional roles in the pathogenesis and progression of atherosclerosis, in which they are important for intracellular lipid accumulation and foam cell formation. Lipid-filled foam cells are seen in atherosclerotic lesions (Brown et al. 2000, Takahashi et al. 2002). PPAR alpha and gamma activators and the blood cholesterol-lowering statin pitavastatin suppress the APOBR pathway in vivo, diminishing APOBR-mediated macrophage lipid accumulation and suggesting an antiatherogenic effect for these suppressors (Haraguchi et al. 2003, Kawakami et al. 2005).
Where:
  APOBR dimer = complex of 2 APOBR
  APOBR dimer:VLDL = complex of VLDL, APOBR dimer
Evidence (PubMed): 12658354, 9633939, 12700342, 15591219, 10852956, 10191299
Follows, from another pathway: VLDL binds APOC1 and APOC4

3. LSR trimer binds VLDL
Inputs: VLDL [extracellular region] + LSR trimer [plasma membrane]
Outputs: LSR trimer:VLDL [plasma membrane]
The human lipolysis-stimulated lipoprotein receptor (LSR, LISCH) probably plays a role in the clearance of triglyceride-rich lipoproteins from blood, allowing their subsequent uptake into cells. Its affinity is highest for those lipoproteins most susceptible to lipolysis such as chylomicrons, LDL and VLDL. Human LSR function is inferred from mouse Lsr expression, functional and gene silencing studies (Yen et al. 1999, Mesli et al. 2004, Yen et al. 2008). Lsr inactivation in mice during embryogenesis resulted in death and indicated expression of Lsr was critical for liver and embryonic development (Mesli et al. 2004). This reaction shows LSR binding VLDL.
Where:
  LSR trimer = complex of 3 LSR
  LSR trimer:VLDL = complex of VLDL, LSR trimer
Evidence (PubMed): 18644789, 10224102, 15265030

Members (6): APOB, APOBR, APOC1, APOC4, LSR, VLDLR

These steps make up the pathway: VLDL clearance
Reactome R-HSA-8964046; GO: very-low-density lipoprotein particle clearance (GO:0034447)

Parent pathway: Plasma lipoprotein clearance

Very-low-density lipoprotein (VLDL) is a lipoprotein made by the liver and mediates the export of triglycerides from the liver to the rest of the body (Gibbons et al. 2004). VLDL particles are bound by cell surface receptors and internalized in reactions annotated here.
Evidence (PubMed): 14748713